Organism: Escherichia coli O6:H1 (strain CFT073 / ATCC 700928 / UPEC)

Sub-pathway: D-alanine from L-alanine
Step 1 of 1: Alanine racemase, biosynthetic, gene alr (c5028), UniProt Q8FB20, EC 5.1.1.1
  L-alanine = D-alanine [RHEA:20249]
  Cofactors: pyridoxal 5'-phosphate

Pathway: D-alanine biosynthesis (amino-acid biosynthesis) in Escherichia coli O6:H1 (strain CFT073 / ATCC 700928 / UPEC).
